Receptor: PEAR1
Organism: Homo sapiens
Protein name: Platelet endothelial aggregation receptor 1

Ligands in cell-cell communication lists:
1. CADM3 (Cell adhesion molecule 3): listed by Cellinker (via LIANA), NicheNet v2
2. FCER1A (High affinity immunoglobulin epsilon receptor subunit alpha): listed by Cellinker (via LIANA)
3. SVEP1 (Sushi, von Willebrand factor type A, EGF and pentraxin domain-containing protein 1): listed by ConnectomeDB2025; inferred from the human pair; PMID 36792666